2-iminoacetate synthase
Rhea reaction RHEA:26361

Enzyme classification: EC 4.1.99.19, 2-iminoacetate synthase
Equation: L-tyrosine + S-adenosyl-L-methionine + NADPH = 2-iminoacetate + 4-methylphenol + 5'-deoxyadenosine + L-methionine + NADP(+)
Left side:
- L-tyrosine [L-tyrosine zwitterion]: CHEBI:58315; formula C9H11NO3, charge 0; SMILES [NH3+][C@@H](Cc1ccc(O)cc1)C(=O)[O-]
- S-adenosyl-L-methionine [S-adenosyl-L-methionine zwitterion]: CHEBI:59789; formula C15H23N6O5S, charge 1; SMILES C[S+](CC[C@H]([NH3+])C(=O)[O-])C[C@H]1O[C@@H](n2cnc3c(N)ncnc32)[C@H](O)[C@@H]1O
- NADPH [NADPH(4−)]: CHEBI:57783; formula C21H26N7O17P3, charge -4; SMILES NC(=O)C1=CN([C@@H]2O[C@H](COP(=O)([O-])OP(=O)([O-])OC[C@H]3O[C@@H](n4cnc5c(N)ncnc54)[C@H](OP(=O)([O-])[O-])[C@@H]3O)[C@@H](O)[C@H]2O)C=CC1
Right side:
- 2-iminoacetate [dehydroglycine zwitterion]: CHEBI:77846; formula C2H3NO2, charge 0; SMILES [NH2+]=CC(=O)[O-]
- 4-methylphenol [p-cresol]: CHEBI:17847; formula C7H8O, charge 0; SMILES Cc1ccc(O)cc1
- 5'-deoxyadenosine: CHEBI:17319; formula C10H13N5O3, charge 0; SMILES C[C@H]1O[C@@H](n2cnc3c(N)ncnc32)[C@H](O)[C@@H]1O
- L-methionine [L-methionine zwitterion]: CHEBI:57844; formula C5H11NO2S, charge 0; SMILES CSCC[C@H]([NH3+])C(=O)[O-]
- NADP(+) [NADP(3−)]: CHEBI:58349; formula C21H25N7O17P3, charge -3; SMILES NC(=O)c1ccc[n+]([C@@H]2O[C@H](COP(=O)([O-])OP(=O)([O-])OC[C@H]3O[C@@H](n4cnc5c(N)ncnc54)[C@H](OP(=O)([O-])[O-])[C@@H]3O)[C@@H](O)[C@H]2O)c1
Reaction SMILES (left to right): [NH3+][C@@H](CC1=CC=C(O)C=C1)C(=O)[O-].C[S+](CC[C@H]([NH3+])C(=O)[O-])C[C@H]1O[C@@H](N2C=NC3=C2N=CN=C3N)[C@H](O)[C@@H]1O.NC(=O)C1=CN([C@@H]2O[C@H](COP(=O)([O-])OP(=O)([O-])OC[C@H]3O[C@@H](N4C=NC5=C4N=CN=C5N)[C@H](OP(=O)([O-])[O-])[C@@H]3O)[C@@H](O)[C@H]2O)C=CC1>>[NH2+]=CC(=O)[O-].CC1=CC=C(O)C=C1.C[C@H]1O[C@@H](N2C=NC3=C(N)N=CN=C32)[C@H](O)[C@@H]1O.CSCC[C@H]([NH3+])C(=O)[O-].NC(=O)C1=CC=C[N+]([C@@H]2O[C@H](COP(=O)([O-])OP(=O)([O-])OC[C@H]3O[C@@H](N4C=NC5=C4N=CN=C5N)[C@H](OP(=O)([O-])[O-])[C@@H]3O)[C@@H](O)[C@H]2O)=C1
Status: approved, chemically balanced.
Gene Ontology function: GO:0036355 2-iminoacetate synthase activity
Cross-references: EcoCyc RXN-11319; MetaCyc RXN-11319; KEGG R10246

Enzymes curated in Swiss-Prot (2 proteins, 2 organisms):
- Escherichia coli (strain K12): thiH, 2-iminoacetate synthase (P30140; experimental; PMID:17403671, PMID:17969213)
- Salmonella typhimurium (strain LT2 / SGSC1412 / ATCC 700720): thiH, 2-iminoacetate synthase (Q9S498)

Literature: PMID:12650933, PMID:17969213, PMID:17403671, PMID:19923213
